# 1-phosphatidylinositol 4,5-bisphosphate phosphodiesterase zeta-1 (gene PLCZ1, UniProt Q95JS1, HMDBP12091); also called Phosphoinositide phospholipase C-zeta-1, Phospholipase C-zeta-1, PLC-zeta-1

Organism: Macaca fascicularis
EC: 3.1.4.11
Specific function: The production of the second messenger molecules diacylglycerol (DAG) and inositol 1,4,5-trisphosphate (IP3) is mediated by activated phosphatidylinositol-specific phospholipase C enzymes. In vitro, hydrolyzes PtdIns(4,5)P2 in a Ca(2+)-dependent manner. Triggers intracellular Ca(2+) oscillations in oocytes solely during M phase and is involved in inducing oocyte activation and initiating embryonic development up to the blastocyst stage. Is therefore a strong candidate for the egg-activating soluble sperm factor that is transferred from the sperm into the egg cytoplasm following gamete membrane fusion. May exert an inhibitory effect on phospholipase-C-coupled processes that depend on calcium ions and protein kinase C, including CFTR trafficking and function.
Domains: C2 (PF00168), efhand_like (PF09279), PI-PLC-X (PF00388), PI-PLC-Y (PF00387)

## Reactions
1-Phosphatidyl-D-myo-inositol 4,5-bisphosphate + Water = myo-Inositol 1,4,5-trisphosphate + 1,2-Diacyl-sn-glycerol (experimental data; R03435)

## Associated metabolites
Diacylglycerol

## Pathways
Calcium signaling pathway (map04020); Inositol phosphate metabolism (map00562); Oocyte meiosis (map04114); Phosphatidylinositol signaling system (map04070); Thyroid hormone signaling pathway (map04919)

## Gene Ontology
Biological process: egg activation; lipid catabolic process; calcium ion transport; intracellular signal transduction; multicellular organismal development
Cellular component: perinuclear region of cytoplasm; cytosol; nucleus
Molecular function: phosphatidylinositol phospholipase C activity; calcium ion binding

## References
PMID 12416999, PMID 12498619